Pathway figure: Alternative miRNA biogenesis pathways and the interpretation of core miRNA pathway mutants
Paper: Alternative miRNA biogenesis pathways and the interpretation of core miRNA pathway mutants. Shiuan Yang, et al. Mol Cell. ;43(6):892-903. PMC3176435, F2
Automatic matches of the figure's words to Homo sapiens gene names (unchecked): MT-TA, AGO4, AGO3

Caption: During typical tRNA maturation, the 5′ leader and 3′ trailer of the pre-tRNA are removed by RNase P and RNase Z cleavages, respectively, followed by 3′ CCA addition. Subfragments of tRNAs are frequently observed, many of which reflect routine tRNA turnover and are not regulatory in nature. However, a number of specific pathways have been observed that extend the regulatory range of tRNA loci. In the case of tRNA-Ile/mir-1983, an alternative fold of the pre-tRNA adopts an extensive hairpin that permits cleavage by Dicer. Some mature tRNA cloverleafs may also serve as Dicer substrates and/or generate subfragments that load Ago proteins; this is most prominent in Tetrahymena where the Piwi protein Twi12 carries 3′ tRNA fragments exclusively. Some RNaseZ-generated tRNA 3′ trailers associate preferentially with Ago3/4 and regulatory activity of these trailers was reported, although this is not necessarily mediated by Ago complexes. Under stress conditions, mature tRNA are cut into halves, which may associate with unknown complexes to exert regulatory roles. A number of box C/D and box H/ACA snoRNAs can also give rise to Ago-associated, miRNA-like species in a Drosha/DGCR8-independent, Dicer-dependent manner.
